Reaction: 2 Malonyl-CoA + 3-Methylbutanoyl-CoA <-> 3 Coenzyme A + 2 CO2 + Isovaleryl triketide pyrone (SABIO-RK)

Cannabis sativa: 3,5,7-trioxododecanoyl-CoA synthase (EC 2.3.1.206), OLS (B1Q2B6). Source: Characterization of olivetol synthase, a polyketide synthase putatively involved in cannabinoid biosynthetic pathway (PMID 19454282).
  - Malonyl-CoA + 3-Methylbutanoyl-CoA => Isovaleryl triketide pyrone + Coenzyme A + CO2; tissue leaf; rate law Michaelis-Menten; recombinant; pH 5.5, 30 °C; kcat 0.00975 s^-1, concentration(Malonyl-CoA) 0.0002 M, kcat/Km(3-Methylbutanoyl-CoA) 98.4 M^-1 s^-1, Km(3-Methylbutanoyl-CoA) 9.91e-05 M